# putative drug exporter of the RND superfamily
KEGG ortholog K06994

[Functional classification]
KEGG Orthology (KO) > Not Included in Pathway or Brite > Poorly characterized > General function prediction only

[Genes in model organisms]
Bacillus subtilis subsp. subtilis 168: ydgH
Mycobacterium tuberculosis H37Rv: mmpL1, mmpL4, mmpL2, mmpL5, Rv1145, Rv1146, mmpL10, mmpL12, mmpL6, mmpL9, mmpL7, mmpL8

[Cross-references]
COG: COG2409

[References]
Domenech P et al. Contribution of the Mycobacterium tuberculosis MmpL protein family to virulence and drug resistance. Infect Immun 73:3492-501 (2005) PMID:15908378
Wells RM et al. Discovery of a siderophore export system essential for virulence of Mycobacterium tuberculosis. PLoS Pathog 9:e1003120 (2013) PMID:23431276
